Inhibitor of nuclear factor kappa-B kinase subunit beta (gene IKBKB, UniProt O14920, HMDBP01302, locus 8p11.2); also called I-kappa-B kinase 2, I-kappa-B-kinase beta, IKK-B, IKK-beta, IKK2, IkBKB, NFKBIKB, Nuclear factor NF-kappa-B inhibitor kinase beta

Organism: Homo sapiens
Type: enzyme
EC: 2.7.11.10, 2.7.11.1
Location: Cytoplasm; Membrane raft
General function: Involved in protein kinase activity
Specific function: Acts as part of the IKK complex in the conventional pathway of NF-kappa-B activation and phosphorylates inhibitors of NF-kappa-B thus leading to the dissociation of the inhibitor/NF- kappa-B complex and ultimately the degradation of the inhibitor. Also phosphorylates NCOA3
Domains: Pkinase (PF00069), IKKbetaNEMObind (PF12179)

Pathways
Intracellular Signalling Through Adenosine Receptor A2a and Adenosine (SMP00320); Intracellular Signalling Through Adenosine Receptor A2b and Adenosine (SMP00321)

Associated metabolites
Sumatriptan; Adenosine triphosphate; ADP; Mesalazine (PMID 11151876, 12950415, 11054378); Sulfasalazine (PMID 11054378, 12950415); Auranofin (PMID 12754408, 17034761); Arsenic trioxide (PMID 16230390, 16387740, 17450217, 11752352)

Gene Ontology
Function: catalytic activity; protein kinase activity; protein serine/threonine kinase activity; adenyl nucleotide binding; binding; transferase activity; transferase activity, transferring phosphorus-containing groups; kinase activity; nucleoside binding; purine nucleoside binding; adenyl ribonucleotide binding; atp binding
Process: metabolic process; cellular metabolic process; phosphorylation; protein amino acid phosphorylation; phosphorus metabolic process; phosphate metabolic process

References
PMID 15489334, PMID 18669648, PMID 19690332, PMID 18691976, PMID 19369195, PMID 19413330, PMID 11971985, PMID 16959974, PMID 17344846, PMID 15173580, PMID 15951441, PMID 9346484, PMID 9346485, PMID 9813230, PMID 9763654, PMID 17116858, PMID 9819420, PMID 9751059, PMID 10356400, PMID 10195894, PMID 10712233, PMID 12133833, PMID 12612076, PMID 14739303, PMID 15456791, PMID 15184672, PMID 16267042, PMID 16177806, PMID 16728640, PMID 16497931, PMID 17287217, PMID 17684021, PMID 20434986, PMID 19675099